Drug: Iocetamic acid (USAN)
KEGG drug D04563
Also called: Cholebrine (TN)

[Properties]
  Formula: C12H13I3N2O3
  Exact mass: 613.8060
  Mol weight: 613.96

[Efficacy]
  Diagnostic aid (radiopaque medium)

[Classification]
  Anatomical Therapeutic Chemical (ATC) classification > V VARIOUS > V08 CONTRAST MEDIA > V08A X-RAY CONTRAST MEDIA, IODINATED > V08AC Watersoluble, hepatotropic X-ray contrast media > V08AC07 Iocetamic acid

[Comment]
  ATC code: V08AC07

[Cross-references]
  CAS: 16034-77-8
  PubChem: 47206407
  LigandBox: D04563
  J-GLOBAL: J9.024G
